Relations of Homo sapiens GALNT3 in HumanCyc, through Pathway Commons
Pathway Commons derived these pairs by rule from the database's reactions. Any PMIDs belong to those reactions, and may not test the pair.

GALNT3 catalyses a step that follows the step catalysed by CDC14A; CDC14B; CDC14C; CDKN3; CHP1; CTDNEP1; CTDP1; CTDSP1; CTDSP2; DUSP1; DUSP10; DUSP12; DUSP13A; DUSP13B; DUSP14; DUSP15; DUSP16; DUSP18; DUSP19; DUSP2; DUSP21; DUSP22; DUSP23; DUSP26; DUSP28.
GALNT3 catalyses a step that follows the step catalysed by DUSP29; DUSP3; DUSP4; DUSP5; DUSP6; DUSP7; DUSP8; DUSP9; EPM2A; GALE [PMID 15175331]; ILKAP; OGA [PMID 11788610]; PHLPP1; PHLPP2; PPEF1; PPEF2; PPM1A; PPM1B; PPM1D; PPM1E; PPM1F; PPM1G; PPM1H; PPM1J; PPM1K.
GALNT3 catalyses a step that follows the step catalysed by PPM1L; PPM1M; PPM1N; PPP1CA; PPP1CC; PPP1R10; PPP1R1C; PPP1R2C; PPP1R2P1; PPP1R3B; PPP1R3C; PPP1R3D; PPP1R7; PPP2CA; PPP2R1A; PPP2R5C; PPP3CA; PPP3CB; PPP3CC; PPP3R2; PPP4C; PPP4R1L; PPP4R2; PPP5C; PPP6C.
GALNT3 catalyses a step that follows the step catalysed by PPTC7; PTEN [PMID 9256433]; PTPMT1; SSH1; SSH2; SSH3; SSU72; UBLCP1; UGT2A1.
GALNT3 catalyses a step that precedes the step catalysed by NME1 [PMID 9924799]; NME2 [PMID 9924799]; NME2P1; NME3; NME4 [PMID 9098850]; NME5; NME6; NME7; RRM1 [PMID 16376858]; RRM2 [PMID 16376858]; RRM2B.
GALNT3 controls consumption of UDP-N-acetyl-alpha-D-galactosamine(2-).
GALNT3 controls production of UDP(3-) [PMID 9295285, 9394011, 9765313, 10767557, 12417297, 12507512 and 4 more].